# Il12b
Organism: Mus musculus
Protein name: Interleukin-12 subunit beta

Receptors in cell-cell communication lists:
- Il12rb1 (Interleukin-12 receptor subunit beta-1): listed by Baccin 2020, Cain 2020, ConnectomeDB2025, NicheNet v1, OmniPath ligrecextra, Skelly 2018, Yuzwa 2016; inferred from the human pair; stimulation; Interleukin; secreted ligand; curators' verdict: not expressed; PMID 29287995, 7843232, 7527811, 8943050, 33606986, 38287195, 7911493, 11086056
- Il12rb2 (Interleukin-12 receptor subunit beta-2): listed by Baccin 2020, Cain 2020, ConnectomeDB2025, NicheNet v1, OmniPath ligrecextra, Skelly 2018, Yuzwa 2016; stimulation; Interleukin; secreted ligand; curators' verdict: not expressed; PMID 11086056, 9498755, 11940489, 8943050
- Il23r (Interleukin-23 receptor): listed by Baccin 2020, Cain 2020, NicheNet v1, Skelly 2018, Yuzwa 2016; predicted; Interleukin; secreted ligand; curators' verdict: not expressed
- Boc (Brother of CDO): listed by LIANA mouse consensus
- G5E8U4: listed by OmniPath ligrecextra; stimulation; PMID 17587057, 12023369, 33606986, 38287195, 29287995
- Vdr (Vitamin D3 receptor): listed by NicheNet v1; predicted